A lipid-related gene of Homo sapiens (LIPID MAPS Proteome Database).

EC Number: 3.1.2.27
Summary: The protein encoded by this gene is a peroxisomal thioesterase that appears to be involved more in the oxidation of fatty acids rather than in their formation. The encoded protein can bind to the human immunodeficiency virus-1 protein Nef, and mediate Nef-induced down-regulation of CD4 in T-cells. [provided by RefSeq, Oct 2010]
Catalytic Activity: Choloyl-CoA + H(2)O = cholate + CoA.
Function: Acyl-CoA thioesterases are a group of enzymes that catalyze the hydrolysis of acyl-CoAs to the free fatty acid and coenzyme A (CoASH), providing the potential to regulate intracellular levels of acyl-CoAs, free fatty acids and CoASH. May mediate Nef-induced down-regulation of CD4. Major thioesterase in peroxisomes. Competes with BAAT (Bile acid CoA
Induction: Regulated by peroxisome proliferator (such as Clofibrate), via the peroxisome proliferator-activated receptors (PPARs).
Similarity: Belongs to the C/M/P thioester hydrolase family.
Subcellular Location: Peroxisome.
Subunit: Interacts with HIV-1 Nef.
Tissue Specificity: Detected in a T-cell line (at protein level). Ubiquitous.
KEGG pathways: Peroxisome; Primary bile acid biosynthesis
Reactome pathways: alpha-linolenic acid (ALA) metabolism
GO function: acyl-CoA hydrolase activity (IDA); carboxylic ester hydrolase activity (IEA); choloyl-CoA hydrolase activity (IEA); medium-chain acyl-CoA hydrolase activity (IDA); palmitoyl-CoA hydrolase activity (IDA); receptor binding (IPI)
GO process: acyl-CoA metabolic process (IDA); alpha-linolenic acid metabolic process (TAS); bile acid biosynthetic process (TAS); bile acid metabolic process (TAS); cellular lipid metabolic process (TAS); dicarboxylic acid catabolic process (IDA); fatty acid beta-oxidation using acyl-CoA oxidase (TAS); peroxisome fission (IDA); small molecule metabolic process (TAS); unsaturated fatty acid metabolic process (TAS); viral process (IEA)
GO component: mitochondrion (IEA); peroxisomal matrix (IDA)
Domains: Acyl-CoA thioesterase; HotDog domain

Name of this entry: ACOT8, acyl-CoA thioesterase 8 (Homo sapiens).